# C1a-C2b:*-C2b:C5a-C2c
KEGG reaction class RC01411 (atom-type changes at the reaction centre, the different atoms and the matched atoms)

Substrate-product pairs:
* Pyruvate / 2-Hydroxy-4-(1-oxo-1,3-dihydro-2H-inden-2-ylidene)-but-2-enoic acid
* Pyruvate / 2-Hydroxy-4-(2-oxo-1,3-dihydro-2H-inden-1-ylidene)but-2-enoic acid

Reactions:
* 2-Hydroxy-4-(1-oxo-1,3-dihydro-2H-inden-2-ylidene)-but-2-enoic acid + H2O <=> 2-Formyl-1-indanone + Pyruvate (R05538)
* 2-Hydroxy-4-(2-oxo-1,3-dihydro-2H-inden-1-ylidene)but-2-enoic acid + H2O <=> 1-Formyl-2-indanone + Pyruvate (R05544)
